PAGE1 (Homo sapiens): relations recorded in Comparative Toxicogenomics Database

PAGE1 is affected by 17beta-hydroxy-17-methylestra-4,9,11-trien-3-one [PMID 17010196]; aflatoxin [PMID 34561900]; aldehyde [PMID 25014914]; benzo[a]pyrene [PMID 27901495, 32234424]; butanal [PMID 26079696]; paracetamol [PMID 26690555]; pentanal [PMID 26079696]; propanal [PMID 26079696]; ribonucleotide; valproic acid [PMID 29154799].